Curated chemical-gene interactions, Comparative Toxicogenomics Database (part 3 of 3)
Organism: Rattus norvegicus

- [the compound co-treated with Galactosamine] affects erythrocyte homeostasis, in Erythrocytes (PMID 35838105)
- purpurin anthraquinone inhibits the reaction [[the compound co-treated with Galactosamine] affects erythrocyte homeostasis], in Erythrocytes (PMID 35838105)
- the compound results in increased ethanolamine biosynthetic process, in Blood, Cell Line, Tumor (PMID 29275087)
- [the compound co-treated with Galactosamine] affects glucose metabolic process, in Serum (PMID 35838105)
- [[the compound co-treated with Galactosamine] affects glucose metabolic process] which results in decreased abundance of Glucose, in Serum (PMID 35838105)
- purpurin anthraquinone inhibits the reaction [[[the compound co-treated with Galactosamine] affects glucose metabolic process] which results in decreased abundance of Glucose], in Serum (PMID 35838105)
- atipamezole inhibits the reaction [Dexmedetomidine inhibits the reaction [the compound results in decreased glutathione biosynthetic process]], in Liver (PMID 30597158)
- Dexmedetomidine inhibits the reaction [the compound results in decreased glutathione biosynthetic process], in Liver (PMID 30597158)
- the compound results in decreased glutathione biosynthetic process, in Liver (PMID 30597158)
- SB 216763 inhibits the reaction [the compound results in decreased glutathione biosynthetic process], in Liver (PMID 30597158)
- Dexamethasone inhibits the reaction [[the compound affects glutathione metabolic process] which results in decreased abundance of Glutathione], in Heart (PMID 26089034)
- the compound affects glutathione metabolic process, in Heart (PMID 26089034)
- [the compound affects glutathione metabolic process] which results in decreased abundance of Glutathione, in Heart (PMID 26089034)
- [the compound co-treated with Galactosamine] affects glutathione metabolic process, in Kidney (PMID 35838105)
- [the compound co-treated with Galactosamine] affects glutathione metabolic process, in Liver (PMID 35838105)
- [[the compound co-treated with Galactosamine] affects glutathione metabolic process] which results in decreased abundance of Glutathione, in Kidney (PMID 35838105)
- [[the compound co-treated with Galactosamine] affects glutathione metabolic process] which results in decreased abundance of Glutathione, in Liver (PMID 35838105)
- montelukast inhibits the reaction [[the compound affects glutathione metabolic process] which results in decreased abundance of Glutathione], in Heart (PMID 26089034)
- purpurin anthraquinone inhibits the reaction [[[the compound co-treated with Galactosamine] affects glutathione metabolic process] which results in decreased abundance of Glutathione], in Kidney (PMID 35838105)
- purpurin anthraquinone inhibits the reaction [[[the compound co-treated with Galactosamine] affects glutathione metabolic process] which results in decreased abundance of Glutathione], in Liver (PMID 35838105)
- [the compound co-treated with Galactosamine] results in decreased glutathione peroxidase activity, in Kidney (PMID 35838105)
- [the compound co-treated with Galactosamine] results in decreased glutathione peroxidase activity, in Liver (PMID 35838105)
- purpurin anthraquinone inhibits the reaction [[the compound co-treated with Galactosamine] results in decreased glutathione peroxidase activity], in Kidney (PMID 35838105)
- purpurin anthraquinone inhibits the reaction [[the compound co-treated with Galactosamine] results in decreased glutathione peroxidase activity], in Liver (PMID 35838105)
- [the compound co-treated with Galactosamine] results in decreased glutathione transferase activity, in Kidney (PMID 35838105)
- [the compound co-treated with Galactosamine] results in decreased glutathione transferase activity, in Liver (PMID 35838105)
- purpurin anthraquinone inhibits the reaction [[the compound co-treated with Galactosamine] results in decreased glutathione transferase activity], in Kidney (PMID 35838105)
- purpurin anthraquinone inhibits the reaction [[the compound co-treated with Galactosamine] results in decreased glutathione transferase activity], in Liver (PMID 35838105)
- the compound results in increased glycine biosynthetic process, in Blood, Cell Line, Tumor (PMID 29275087)
- [the compound co-treated with Galactosamine] affects glycogen metabolic process, in Liver (PMID 35838105)
- [[the compound co-treated with Galactosamine] affects glycogen metabolic process] which results in decreased abundance of Glycogen, in Liver (PMID 35838105)
- purpurin anthraquinone inhibits the reaction [[[the compound co-treated with Galactosamine] affects glycogen metabolic process] which results in decreased abundance of Glycogen], in Liver (PMID 35838105)
- [the compound co-treated with Galactosamine] affects heme metabolic process, in Liver (PMID 35838105)
- [[the compound co-treated with Galactosamine] affects heme metabolic process] which results in increased abundance of Heme, in Liver (PMID 35838105)
- purpurin anthraquinone inhibits the reaction [[[the compound co-treated with Galactosamine] affects heme metabolic process] which results in increased abundance of Heme], in Liver (PMID 35838105)
- [the compound co-treated with Galactosamine] affects hemoglobin metabolic process, in Blood (PMID 35838105)
- [the compound co-treated with Galactosamine] affects hemoglobin metabolic process, in Liver (PMID 35838105)
- purpurin anthraquinone inhibits the reaction [[the compound co-treated with Galactosamine] affects hemoglobin metabolic process], in Blood (PMID 35838105)
- purpurin anthraquinone inhibits the reaction [[the compound co-treated with Galactosamine] affects hemoglobin metabolic process], in Liver (PMID 35838105)
- Dexamethasone inhibits the reaction [the compound results in increased inflammatory response], in Heart (PMID 26089034)
- [the compound co-treated with Galactosamine] results in increased inflammatory response, in Liver (PMID 35838105)
- [[the compound co-treated with Galactosamine] results in increased inflammatory response] which results in increased mononuclear cell migration, in Liver (PMID 35838105)
- the compound results in increased inflammatory response, in Jejunum (PMID 32553669)
- the compound results in increased inflammatory response, in Heart (PMID 26089034)
- montelukast inhibits the reaction [the compound results in increased inflammatory response], in Heart (PMID 26089034)
- purpurin anthraquinone inhibits the reaction [[[the compound co-treated with Galactosamine] results in increased inflammatory response] which results in increased mononuclear cell migration], in Liver (PMID 35838105)
- [the compound co-treated with Galactosamine] affects iron ion homeostasis, in Liver (PMID 35838105)
- [[the compound co-treated with Galactosamine] affects iron ion homeostasis] which results in increased abundance of Iron, in Liver (PMID 35838105)
- purpurin anthraquinone inhibits the reaction [[[the compound co-treated with Galactosamine] affects iron ion homeostasis] which results in increased abundance of Iron], in Liver (PMID 35838105)
- Dexamethasone inhibits the reaction [the compound results in increased lactate dehydrogenase activity], in Serum (PMID 26089034)
- the compound results in increased lactate dehydrogenase activity, in Serum (PMID 26089034)
- montelukast inhibits the reaction [the compound results in increased lactate dehydrogenase activity], in Serum (PMID 26089034)
- the compound results in increased L-aspartate:2-oxoglutarate aminotransferase activity, in Liver (PMID 27432233)
- atipamezole inhibits the reaction [Dexmedetomidine inhibits the reaction [the compound results in increased leukocyte migration involved in inflammatory response]], in Liver (PMID 30597158)
- Dexmedetomidine inhibits the reaction [the compound results in increased leukocyte migration involved in inflammatory response], in Liver (PMID 30597158)
- [the compound co-treated with Tobacco Smoke Pollution] results in increased leukocyte migration involved in inflammatory response, in Lung, Neutrophils (PMID 33516805)
- [the compound co-treated with Tobacco Smoke Pollution] results in increased leukocyte migration involved in inflammatory response, in Lung, Lymphocytes (PMID 33516805)
- the compound results in increased leukocyte migration involved in inflammatory response, in Lung (PMID 26549477)
- the compound results in increased leukocyte migration involved in inflammatory response, in Liver (PMID 30597158)
- phenylhydrazine analog inhibits the reaction [the compound results in increased leukocyte migration involved in inflammatory response], in Lung (PMID 26549477)
- SB 216763 inhibits the reaction [the compound results in increased leukocyte migration involved in inflammatory response], in Liver (PMID 30597158)
- atipamezole inhibits the reaction [Dexmedetomidine inhibits the reaction [the compound results in increased lipid catabolic process]], in Liver (PMID 30597158)
- Dexmedetomidine inhibits the reaction [the compound results in increased lipid catabolic process], in Liver (PMID 30597158)
- [the compound co-treated with Galactosamine] affects lipid catabolic process, in Kidney (PMID 35838105)
- [the compound co-treated with Galactosamine] affects lipid catabolic process, in Liver (PMID 35838105)
- [the compound co-treated with Galactosamine] affects lipid catabolic process, in Liver, Microsomes (PMID 35838105)
- [[the compound co-treated with Galactosamine] affects lipid catabolic process] which results in increased abundance of Thiobarbituric Acid Reactive Substances, in Kidney (PMID 35838105)
- [[the compound co-treated with Galactosamine] affects lipid catabolic process] which results in increased abundance of Thiobarbituric Acid Reactive Substances, in Liver (PMID 35838105)
- [[the compound co-treated with Galactosamine] affects lipid catabolic process] which results in increased abundance of Thiobarbituric Acid Reactive Substances, in Liver, Microsomes (PMID 35838105)
- the compound results in increased lipid catabolic process, in Liver (PMID 30597158)
- purpurin anthraquinone inhibits the reaction [[[the compound co-treated with Galactosamine] affects lipid catabolic process] which results in increased abundance of Thiobarbituric Acid Reactive Substances], in Kidney (PMID 35838105)
- purpurin anthraquinone inhibits the reaction [[[the compound co-treated with Galactosamine] affects lipid catabolic process] which results in increased abundance of Thiobarbituric Acid Reactive Substances], in Liver (PMID 35838105)
- purpurin anthraquinone inhibits the reaction [[[the compound co-treated with Galactosamine] affects lipid catabolic process] which results in increased abundance of Thiobarbituric Acid Reactive Substances], in Liver, Microsomes (PMID 35838105)
- SB 216763 inhibits the reaction [the compound results in increased lipid catabolic process], in Liver (PMID 30597158)
- Dexamethasone inhibits the reaction [[the compound results in increased lipid oxidation] which results in increased abundance of Malondialdehyde], in Heart (PMID 26089034)
- the compound results in increased lipid oxidation, in Heart (PMID 26089034)
- [the compound results in increased lipid oxidation] which results in increased abundance of Malondialdehyde, in Heart (PMID 26089034)
- montelukast inhibits the reaction [[the compound results in increased lipid oxidation] which results in increased abundance of Malondialdehyde], in Heart (PMID 26089034)
- the compound results in increased L-phenylalanine biosynthetic process, in Blood, Cell Line, Tumor (PMID 29275087)
- [the compound co-treated with Galactosamine] affects lymphocyte homeostasis, in Lymphocytes (PMID 35838105)
- purpurin anthraquinone inhibits the reaction [[the compound co-treated with Galactosamine] affects lymphocyte homeostasis], in Lymphocytes (PMID 35838105)
- [the compound co-treated with Tobacco Smoke Pollution] results in increased lymphocyte migration, in Lung, Lymphocytes (PMID 33516805)
- the compound results in increased microglial cell proliferation, in Prefrontal Cortex (PMID 38246289)
- Quercetin inhibits the reaction [the compound results in increased microglial cell proliferation], in Prefrontal Cortex (PMID 38246289)
- the compound results in increased mitochondrion organization, in Hippocampus, Neurons, Mitochondria (PMID 31693917)
- [the compound co-treated with Galactosamine] affects monocyte homeostasis, in Monocytes (PMID 35838105)
- purpurin anthraquinone inhibits the reaction [[the compound co-treated with Galactosamine] affects monocyte homeostasis], in Monocytes (PMID 35838105)
- the compound results in increased monocyte proliferation, in Blood (PMID 17370240)
- the compound results in increased mononuclear cell migration, in Liver, Monocytes (PMID 27432233)
- atipamezole inhibits the reaction [Dexmedetomidine inhibits the reaction [the compound results in increased necrotic cell death]], in Hepatocytes (PMID 30597158)
- Dexmedetomidine inhibits the reaction [the compound results in increased necrotic cell death], in Hepatocytes (PMID 30597158)
- the compound results in increased necrotic cell death, in Hepatocytes (PMID 30597158)
- SB 216763 inhibits the reaction [the compound results in increased necrotic cell death], in Hepatocytes (PMID 30597158)
- the compound results in increased negative regulation of circulating fibrinogen levels, in Blood (PMID 29731490)
- Sulfasalazine inhibits the reaction [the compound results in increased negative regulation of circulating fibrinogen levels], in Blood (PMID 29731490)
- the compound results in increased negative regulation of leukocyte proliferation, in Blood (PMID 29731490)
- Sulfasalazine inhibits the reaction [the compound results in increased negative regulation of leukocyte proliferation], in Blood (PMID 29731490)
- [the compound co-treated with Rotenone] results in increased negative regulation of mitochondrial electron transport, NADH to ubiquinone, in Neocortex, Mitochondria (PMID 30328585)
- the compound results in increased negative regulation of platelet formation, in Blood (PMID 29731490)
- the compound results in increased neuron death, in Hippocampus, Neurons (PMID 31693917)
- [the compound co-treated with Tobacco Smoke Pollution] results in increased neutrophil migration, in Lung, Neutrophils (PMID 33516805)
- the compound results in increased positive regulation of corticosterone secretion, in Serum (PMID 29879404)
- the compound results in increased positive regulation of microglial cell activation, in Substantia Nigra (PMID 30328585)
- the compound results in increased positive regulation of neuron death, in Substantia Nigra, Dopaminergic Neurons (PMID 30328585)
- the compound results in increased positive regulation of neutrophil extravasation, in Lung, Neutrophils (PMID 20360627)
- perflexane inhibits the reaction [the compound results in increased positive regulation of neutrophil extravasation], in Lung, Neutrophils (PMID 20360627)
- zinc protoporphyrin inhibits the reaction [perflexane inhibits the reaction [the compound results in increased positive regulation of neutrophil extravasation]], in Lung, Neutrophils (PMID 20360627)
- the compound results in increased positive regulation of prostaglandin secretion, in Blood (PMID 29731490)
- [the compound results in increased positive regulation of prostaglandin secretion] which results in increased secretion of Dinoprostone, in Blood (PMID 29731490)
- Sulfasalazine inhibits the reaction [the compound results in increased positive regulation of prostaglandin secretion], in Blood (PMID 29731490)
- Sulfasalazine inhibits the reaction [[the compound results in increased positive regulation of prostaglandin secretion] which results in increased secretion of Dinoprostone], in Blood (PMID 29731490)
- atipamezole inhibits the reaction [Dexmedetomidine inhibits the reaction [the compound results in increased reactive oxygen species biosynthetic process]], in Liver (PMID 30597158)
- Dexmedetomidine inhibits the reaction [the compound results in increased reactive oxygen species biosynthetic process], in Liver (PMID 30597158)
- the compound results in increased reactive oxygen species biosynthetic process, in Liver (PMID 30597158)
- SB 216763 inhibits the reaction [the compound results in increased reactive oxygen species biosynthetic process], in Liver (PMID 30597158)
- CLIC4 protein affects the reaction [the compound results in increased release of cytochrome c from mitochondria], in PC12 Cells, Mitochondria (PMID 31693917)
- the compound results in increased release of cytochrome c from mitochondria, in PC12 Cells, Mitochondria (PMID 31693917)
- MYC protein affects the reaction [the compound results in increased release of cytochrome c from mitochondria], in PC12 Cells, Mitochondria (PMID 31693917)
- atipamezole inhibits the reaction [Dexmedetomidine inhibits the reaction [the compound results in decreased superoxide dismutase activity]], in Liver (PMID 30597158)
- Dexmedetomidine inhibits the reaction [the compound results in decreased superoxide dismutase activity], in Liver (PMID 30597158)
- [the compound co-treated with Galactosamine] results in decreased superoxide dismutase activity, in Kidney (PMID 35838105)
- [the compound co-treated with Galactosamine] results in decreased superoxide dismutase activity, in Liver (PMID 35838105)
- the compound results in decreased superoxide dismutase activity, in Liver (PMID 27432233, 30597158)
- purpurin anthraquinone inhibits the reaction [[the compound co-treated with Galactosamine] results in decreased superoxide dismutase activity], in Kidney (PMID 35838105)
- purpurin anthraquinone inhibits the reaction [[the compound co-treated with Galactosamine] results in decreased superoxide dismutase activity], in Liver (PMID 35838105)
- SB 216763 inhibits the reaction [the compound results in decreased superoxide dismutase activity], in Liver (PMID 30597158)
- [the compound co-treated with Galactosamine] affects triglyceride metabolic process, in Serum (PMID 35838105)
- [the compound co-treated with Galactosamine] affects triglyceride metabolic process, in Kidney (PMID 35838105)
- [the compound co-treated with Galactosamine] affects triglyceride metabolic process, in Liver (PMID 35838105)
- [[the compound co-treated with Galactosamine] affects triglyceride metabolic process] which results in increased abundance of Triglycerides, in Serum (PMID 35838105)
- [[the compound co-treated with Galactosamine] affects triglyceride metabolic process] which results in increased abundance of Triglycerides, in Kidney (PMID 35838105)
- [[the compound co-treated with Galactosamine] affects triglyceride metabolic process] which results in increased abundance of Triglycerides, in Liver (PMID 35838105)
- purpurin anthraquinone inhibits the reaction [[[the compound co-treated with Galactosamine] affects triglyceride metabolic process] which results in increased abundance of Triglycerides], in Serum (PMID 35838105)
- purpurin anthraquinone inhibits the reaction [[[the compound co-treated with Galactosamine] affects triglyceride metabolic process] which results in increased abundance of Triglycerides], in Kidney (PMID 35838105)
- purpurin anthraquinone inhibits the reaction [[[the compound co-treated with Galactosamine] affects triglyceride metabolic process] which results in increased abundance of Triglycerides], in Liver (PMID 35838105)
- [the compound co-treated with Galactosamine] affects urate metabolic process, in Serum (PMID 35838105)
- [[the compound co-treated with Galactosamine] affects urate metabolic process] which results in increased abundance of Uric Acid, in Serum (PMID 35838105)
- purpurin anthraquinone inhibits the reaction [[[the compound co-treated with Galactosamine] affects urate metabolic process] which results in increased abundance of Uric Acid], in Serum (PMID 35838105)
- [the compound co-treated with Galactosamine] affects urea metabolic process, in Serum (PMID 35838105)
- [[the compound co-treated with Galactosamine] affects urea metabolic process] which results in increased abundance of Urea, in Serum (PMID 35838105)
- purpurin anthraquinone inhibits the reaction [[[the compound co-treated with Galactosamine] affects urea metabolic process] which results in increased abundance of Urea], in Serum (PMID 35838105)

Compound: lipopolysaccharide, Escherichia coli O111 B4 (MeSH C440499)
